Dpp7 (MGI:MGI:1933213)
Organism: Mus musculus
Type: Gene Ontology causal activity model

Annotated activities:
- Dpp7 has dipeptidyl-peptidase activity [direct assay: PMID 28728022]
- Dpp7 acts causally upstream of or within lysosomal protein catabolic process [mutant phenotype: PMID 28728022]
Other statements:
- Dpp7 (located in lysosome) [direct assay: PMID 29514215]